# Thioridazine Drug Metabolism Action Pathway (SMP0143123, PW144791)

Organism: Homo sapiens
Category: Drug Action

## Compounds and other labels in the diagram
Thioridazine